RHEA:82975: an N(4)-{alpha-Neu5Ac-(2->6)-beta-D-Gal-(1->4)-beta-D-GlcNAc-(1->2)-alpha-D-Man-(1->3)-[beta-D-GlcNAc-(1->3)-beta-D-Gal-(1->4)-beta-D-GlcNAc-(1->3)-beta-D-Gal-(1->4)-beta-D-GlcNAc-(1->2)-alpha-D-Man-(1->6)]-beta-D-Man-(1->4)-beta-D-GlcNAc-(1->4)-beta-D-GlcNAc}-L-asparaginyl-[protein] + 3'-phosphoadenylyl sulfate = an N(4)-{alpha-Neu5Ac-(2->6)-beta-D-Gal-(1->4)-beta-D-GlcNAc-(1->2)-alpha-D-Man-(1->3)-[6-O-sulfo-beta-D-GlcNAc-(1->3)-beta-D-Gal-(1->4)-beta-D-GlcNAc-(1->3)-beta-D-Gal-(1->4)-beta-D-GlcNAc-(1->2)-alpha-D-Man-(1->6)]-beta-D-Man-(1->4)-beta-D-GlcNAc-(1->4)-beta-D-GlcNAc}-L-asparaginyl-[protein] + adenosine 3',5'-bisphosphate + H(+)

Left side:
- an N(4)-{alpha-Neu5Ac-(2->6)-beta-D-Gal-(1->4)-beta-D-GlcNAc-(1->2)-alpha-D-Man-(1->3)-[beta-D-GlcNAc-(1->3)-beta-D-Gal-(1->4)-beta-D-GlcNAc-(1->3)-beta-D-Gal-(1->4)-beta-D-GlcNAc-(1->2)-alpha-D-Man-(1->6)]-beta-D-Man-(1->4)-beta-D-GlcNAc-(1->4)-beta-D-GlcNAc}-L-asparaginyl-[protein]: GENERIC:20032; reactive part an N(4)-{alpha-Neu5Ac-(2->6)-beta-D-Gal-(1->4)-beta-D-GlcNAc-(1->2)-alpha-D-Man-(1->3)-[beta-D-GlcNAc-(1->3)-beta-D-Gal-(1->4)-beta-D-GlcNAc-(1->3)-beta-D-Gal-(1->4)-beta-D-GlcNAc-(1->2)-alpha-D-Man-(1->6)]-beta-D-Man-(1->4)-beta-D-GlcNAc-(1->4)-beta-D-GlcNAc}-L-Asn residue (CHEBI:232687)
- 3'-phosphoadenylyl sulfate [3'-phosphonato-5'-adenylyl sulfate(4−)]: CHEBI:58339; formula C10H11N5O13P2S, charge -4; SMILES Nc1ncnc2c1ncn2[C@@H]1O[C@H](COP(=O)([O-])OS(=O)(=O)[O-])[C@@H](OP(=O)([O-])[O-])[C@H]1O
Right side:
- an N(4)-{alpha-Neu5Ac-(2->6)-beta-D-Gal-(1->4)-beta-D-GlcNAc-(1->2)-alpha-D-Man-(1->3)-[6-O-sulfo-beta-D-GlcNAc-(1->3)-beta-D-Gal-(1->4)-beta-D-GlcNAc-(1->3)-beta-D-Gal-(1->4)-beta-D-GlcNAc-(1->2)-alpha-D-Man-(1->6)]-beta-D-Man-(1->4)-beta-D-GlcNAc-(1->4)-beta-D-GlcNAc}-L-asparaginyl-[protein]: GENERIC:20037; reactive part an N(4)-{alpha-Neu5Ac-(2->6)-beta-D-Gal-(1->4)-beta-D-GlcNAc-(1->2)-alpha-D-Man-(1->3)-[6-O-sulfo-beta-D-GlcNAc-(1->3)-beta-D-Gal-(1->4)-beta-D-GlcNAc-(1->3)-beta-D-Gal-(1->4)-beta-D-GlcNAc-(1->2)-alpha-D-Man-(1->6)]-beta-D-Man-(1->4)-beta-D-GlcNAc-(1->4)-beta-D-GlcNAc}-L-Asn residue (CHEBI:232688)
- adenosine 3',5'-bisphosphate [adenosine 3',5'-bismonophosphate(4−)]: CHEBI:58343; formula C10H11N5O10P2, charge -4; SMILES Nc1ncnc2c1ncn2[C@@H]1O[C@H](COP(=O)([O-])[O-])[C@@H](OP(=O)([O-])[O-])[C@H]1O
- H(+) [hydron]: CHEBI:15378; formula H, charge 1; SMILES [H+]
Reaction SMILES (left to right): *N[C@@H](CC(=O)N[C@@H]1O[C@H](CO)[C@@H](O[C@@H]2O[C@H](CO)[C@@H](O[C@@H]3O[C@H](CO[C@H]4O[C@H](CO)[C@@H](O)[C@H](O)[C@@H]4O[C@@H]4O[C@H](CO)[C@@H](O[C@@H]5O[C@H](CO)[C@H](O)[C@H](O[C@@H]6O[C@H](CO)[C@@H](O[C@@H]7O[C@H](CO)[C@H](O)[C@H](O[C@@H]8O[C@H](CO)[C@@H](O)[C@H](O)[C@H]8NC(C)=O)[C@H]7O)[C@H](O)[C@H]6NC(C)=O)[C@H]5O)[C@H](O)[C@H]4NC(C)=O)[C@@H](O)[C@H](O[C@H]4O[C@H](CO)[C@@H](O)[C@H](O)[C@@H]4O[C@@H]4O[C@H](CO)[C@@H](O[C@@H]5O[C@H](CO[C@]6(C(=O)[O-])C[C@H](O)[C@@H](NC(C)=O)[C@]([H])([C@H](O)[C@H](O)CO)O6)[C@H](O)[C@H](O)[C@H]5O)[C@H](O)[C@H]4NC(C)=O)[C@@H]3O)[C@H](O)[C@H]2NC(C)=O)[C@H](O)[C@H]1NC(C)=O)C(*)=O.NC1=NC=NC2=C1N=CN2[C@@H]1O[C@H](COP(=O)([O-])OS(=O)(=O)[O-])[C@@H](OP(=O)([O-])[O-])[C@H]1O>>*N[C@@H](CC(=O)N[C@@H]1O[C@H](CO)[C@@H](O[C@@H]2O[C@H](CO)[C@@H](O[C@@H]3O[C@H](CO[C@H]4O[C@H](CO)[C@@H](O)[C@H](O)[C@@H]4O[C@@H]4O[C@H](CO)[C@@H](O[C@@H]5O[C@H](CO)[C@H](O)[C@H](O[C@@H]6O[C@H](CO)[C@@H](O[C@@H]7O[C@H](CO)[C@H](O)[C@H](O[C@@H]8O[C@H](COS(=O)(=O)[O-])[C@@H](O)[C@H](O)[C@H]8NC(C)=O)[C@H]7O)[C@H](O)[C@H]6NC(C)=O)[C@H]5O)[C@H](O)[C@H]4NC(C)=O)[C@@H](O)[C@H](O[C@H]4O[C@H](CO)[C@@H](O)[C@H](O)[C@@H]4O[C@@H]4O[C@H](CO)[C@@H](O[C@@H]5O[C@H](CO[C@]6(C(=O)[O-])C[C@H](O)[C@@H](NC(C)=O)[C@]([H])([C@H](O)[C@H](O)CO)O6)[C@H](O)[C@H](O)[C@H]5O)[C@H](O)[C@H]4NC(C)=O)[C@@H]3O)[C@H](O)[C@H]2NC(C)=O)[C@H](O)[C@H]1NC(C)=O)C(*)=O.NC1=NC=NC2=C1N=CN2[C@@H]1O[C@H](COP(=O)([O-])[O-])[C@@H](OP(=O)([O-])[O-])[C@H]1O.[H+]
Status: approved, chemically balanced.
Specific form of: an N-acetyl-beta-D-glucosaminyl-(1->3)-beta-D-galactosyl-(1->4)-N-acetyl-beta-D-glucosaminyl derivative + 3'-phosphoadenylyl sulfate = a 6-O-sulfo-N-acetyl-beta-D-glucosaminyl-(1->3)-beta-D-galactosyl-(1->4)-N-acetyl-beta-D-glucosaminyl derivative + adenosine 3',5'-bisphosphate + H(+) (RHEA:82911)

Enzymes curated in Swiss-Prot (2 proteins, 2 organisms):
- Homo sapiens (Human): CHST2, Carbohydrate sulfotransferase 2 (Q9Y4C5; physiological direction left-to-right; experimental; PMID:38034954)
- Mus musculus (Mouse): Chst2, Carbohydrate sulfotransferase 2 (Q80WV3; physiological direction left-to-right; by similarity)

Literature: PMID:38034954
